Cadmium Chloride
Corbicula fluminea, Comparative Toxicogenomics Database, MeSH D019256

Cadmium Chloride results in increased expression of mRNA:
- COX1 (PMID 16799862)

Interactions in context:
- zinc chloride inhibits the reaction [Cadmium Chloride results in increased expression of COX1 mRNA] (PMID 16799862)
